Organism: Escherichia coli O45:K1 (strain S88 / ExPEC)

Member: Acyl carrier protein, gene acpP (ECS88_1108), UniProt B7MJ81
  Location: Cytoplasm
  Function: Carrier of the growing fatty acid chain in fatty acid biosynthesis.
  Evidence for the pathway: by sequence model
Member: 3-hydroxydecanoyl-[acyl-carrier-protein] dehydratase, gene fabA (ECS88_0975), UniProt B7MHQ6, EC 4.2.1.59, 5.3.3.14
  a (3R)-hydroxyacyl-[ACP] = a (2E)-enoyl-[ACP] + H2O [RHEA:13097]
  (3R)-hydroxydecanoyl-[ACP] = (2E)-decenoyl-[ACP] + H2O [RHEA:41860]
  (2E)-decenoyl-[ACP] = (3Z)-decenoyl-[ACP] [RHEA:23568]
  Location: Cytoplasm
  Function: Necessary for the introduction of cis unsaturation into fatty acids. Catalyzes the dehydration of (3R)-3-hydroxydecanoyl-ACP to E-(2)-decenoyl-ACP and then its isomerization to Z-(3)-decenoyl-ACP. Can catalyze the dehydratase reaction for beta-hydroxyacyl-ACPs with saturated chain lengths up to 16:0, being most active on intermediate chain length.
  Evidence for the pathway: by sequence model

Pathway: fatty acid biosynthesis (lipid metabolism) in Escherichia coli O45:K1 (strain S88 / ExPEC).
